A-factor-type-lactones (cpd36234) in ModelSEED biochemistry

formula C7H9O4R, charge 0; SMILES *CC(=O)[C@@H]1C(=O)OC[C@H]1CO

Synonyms: A-factor type gamma-butyrolactone; a (3R,4R)-3-alkanoyl-4-(hydroxymethyl)oxolan-2-one; a (4R)-3-alkanoyl-4-(hydroxymethyl)oxolan-2-one; a 6-dehydro VB type gamma-butyrolactone; a 6-dehydro virginiae butanolide; an A-factor type gamma-butyrolactone

MetaCyc A-factor-type-lactones; ChEBI 138441

Formed in:
- H2O + CPD-19944 <=> Phosphate + A-factor-type-lactones (rxn45171)
- NADP + Virginiae-butanolides <=> NADPH + H+ + A-factor-type-lactones (rxn45618, EC 1.1.1.413)
- NADP + IM-2-type-lactones <=> NADPH + H+ + A-factor-type-lactones (rxn47437)
Consumed in:
- NAD + A-factor-type-lactones <=> NADH + H+ + CPD-19940 (rxn45155)